# ArgR regulon

Organism: Streptococcus pneumoniae TIGR4
Source: RegPrecise 3
Regulator type: Transcription factor
Regulation mode: repressor, activator
Size: 12 genes in 7 operons
Method: comparative genomics reconstruction; positions are relative to the first gene's start codon

Regulated operons:
Operon artP
  Site: TCGTTATAATTATACAAA at -41 (score 4.3)
  artP (SP_1394): Arginine ABC transporter, substrate-binding protein
Operon argS
  Site: TATTTATAACTATATTTA at -117 (score 3.9)
  argS (SP_2078): Arginyl-tRNA synthetase (EC 6.1.1.19)
Operon argR1
  Site: TAGTTATAAATATGCACG at -30 (score 3.9)
  argR1 (SP_2077): Arginine metabolism transcriptional regulator ArgR, ArgR family
Operon artP
  Sites: ATTGAAAAAAATTACAAT at -93 (score 4.6); AAGGAATAAACATAAAGT at -28 (score 4.2)
  artP (SP_0112): Arginine ABC transporter, substrate-binding protein
Operon artQ-artM
  Site: ATGTTATAATCATACAGT at -38 (score 4)
  artQ (SP_0823): Arginine ABC transporter, permease protein
  artM (SP_0824): Arginine ABC transporter, ATP-binding protein
Operon arcA-arcB-arcC-arcD-arcT
  Site: TATGTATAATAACATAAA at -154 (score 4.4)
  arcA (SP_2148): Arginine deiminase (EC 3.5.3.6)
  arcB (SP_2150): Ornithine carbamoyltransferase (EC 2.1.3.3)
  arcC (SP_2151): Carbamate kinase (EC 2.7.2.2)
  arcD (SP_2152): Arginine/ornithine antiporter
  arcT (SP_2153): acetylornithine deacetylase/Succinyl-diaminopimelate desuccinylase
Operon aapA
  Site: ATTTTATAAATATTCACA at -71 (score 4.9)
  aapA (SP_1001): Predicted amino acid permease

Biological process: Arginine biosynthesis; Arginine degradation
Effector: Arginine
Regulator family: ArgR
Regulator locus tag: SP_0893, SP_2077, SP_1203
Regulog: ArgR - Streptococcaceae
